Pathway: peptidoglycan recycling
Organism: Salmonella heidelberg (strain SL476)

Class: Cell wall biogenesis

Member: Anhydro-N-acetylmuramic acid kinase, gene anmK (SeHA_C1616), UniProt B4THC3, EC 2.7.1.170
  1,6-anhydro-N-acetyl-beta-muramate + ATP + H2O = N-acetyl-D-muramate 6-phosphate + ADP + H(+) [RHEA:24952]
  Function: Catalyzes the specific phosphorylation of 1,6-anhydro-N-acetylmuramic acid (anhMurNAc) with the simultaneous cleavage of the 1,6-anhydro ring, generating MurNAc-6-P. Is required for the utilization of anhMurNAc either imported from the medium or derived from its own cell wall murein, and thus plays a role in cell wall recycling.
  Evidence for the pathway: by sequence model
Member: N-acetylmuramic acid 6-phosphate etherase, gene murQ (SeHA_C2837), UniProt B4TDE5, EC 4.2.1.126
  N-acetyl-D-muramate 6-phosphate + H2O = N-acetyl-D-glucosamine 6-phosphate + (R)-lactate [RHEA:26410]
  Function: Specifically catalyzes the cleavage of the D-lactyl ether substituent of MurNAc 6-phosphate, producing GlcNAc 6-phosphate and D-lactate. Together with AnmK, is also required for the utilization of anhydro-N-acetylmuramic acid (anhMurNAc) either imported from the medium or derived from its own cell wall murein, and thus plays a role in cell wall recycling.
  Evidence for the pathway: by sequence model
Member: N-acetyl-D-glucosamine kinase, gene nagK (SeHA_C1335), UniProt B4TFJ6, EC 2.7.1.59
  N-acetyl-D-glucosamine + ATP = N-acetyl-D-glucosamine 6-phosphate + ADP + H(+) [RHEA:17417]
  Evidence for the pathway: by sequence model
Member: Beta-hexosaminidase, gene nagZ (SeHA_C1323), UniProt B4TFI4, EC 3.2.1.52
  Hydrolysis of terminal non-reducing N-acetyl-D-hexosamine residues in N-acetyl-beta-D-hexosaminides.
  Location: Cytoplasm
  Function: Plays a role in peptidoglycan recycling by cleaving the terminal beta-1,4-linked N-acetylglucosamine (GlcNAc) from peptide-linked peptidoglycan fragments, giving rise to free GlcNAc, anhydro-N-acetylmuramic acid and anhydro-N-acetylmuramic acid-linked peptides.
  Evidence for the pathway: by sequence model
